alpha-L-fructopyranose (cpd22788) in ModelSEED biochemistry

formula C6H12O6, charge 0, mass 180.0; SMILES OC[C@@]1(O)OC[C@H](O)[C@H](O)[C@H]1O; InChIKey LKDRXBCSQODPBY-UNTFVMJOSA-N

MetaCyc CPD-10727

Formed in:
- H2O [inside] + ATP [inside] + alpha-L-fructopyranose [outside] => ADP [inside] + Phosphate [inside] + H+ [inside] + alpha-L-fructopyranose [inside] (rxn18373, EC 3.6.3.17)
- alpha-L-fructopyranose [outside] <=> alpha-L-fructopyranose [inside] (rxn29394)
- H+ [outside] + alpha-L-fructopyranose [outside] <=> H+ [inside] + alpha-L-fructopyranose [inside] (rxn29567)